Organism: Homo sapiens
Source: CollecTRI2
Regulator class: DNA-binding transcription factor
Content: signed links from curated resources and from text mining of abstracts (ExTRI2); counts in brackets are statements of an increase or a decrease

Activated targets (8):
- ATP2A3 (ATPase sarcoplasmic/endoplasmic reticulum Ca2+ transporting 3): ExTRI2; PMID 33427050
- BCRP1 (BCR pseudogene 1): ExTRI2; PMID 33912444
- BDNF (brain derived neurotrophic factor): ExTRI2; PMID 33930460
- GCG (glucagon): ExTRI2; PMID 22933106
- HIF1A (hypoxia inducible factor 1 subunit alpha): ExTRI2 (2 up, 0 down); PMID 35123491
- KISS1 (KiSS-1 metastasis suppressor): ExTRI2; PMID 28384629
- MMP9 (matrix metallopeptidase 9): ExTRI2; PMID 26608797
- VEGFA (vascular endothelial growth factor A): ExTRI2 (6 up, 0 down); PMID 35123491

Targets with no sign in the literature, given a positive sign by the database's default rules (5):
- ATP2A2 (ATPase sarcoplasmic/endoplasmic reticulum Ca2+ transporting 2): ExTRI2; PMID 33427050
- PLN (phospholamban): ExTRI2; PMID 7208360, 33427050
- SCGB3A1 (secretoglobin family 3A member 1): ExTRI2; PMID 28656268
- PRL (prolactin): ExTRI2; PMID 30856609
- PEPD (peptidase D): ExTRI2; PMID 20637548

Regulator: PAQR7 (progestin and adipoQ receptor family member 7)
